Pathway: D-glycero-D-manno-heptose 7-phosphate biosynthesis
Organism: Coxiella burnetii (strain RSA 493 / Nine Mile phase I)

Class: Carbohydrate biosynthesis

Sub-pathway: D-glycero-alpha-D-manno-heptose 7-phosphate and D-glycero-beta-D-manno-heptose 7-phosphate from sedoheptulose 7-phosphate
Step 1 of 1: Phosphoheptose isomerase, gene gmhA (CBU_1743), UniProt Q83AY4, EC 5.3.1.28
  2 D-sedoheptulose 7-phosphate = D-glycero-alpha-D-manno-heptose 7-phosphate + D-glycero-beta-D-manno-heptose 7-phosphate [RHEA:27489]
  Cofactors: Zn(2+)
  Location: Cytoplasm
  Function: Catalyzes the isomerization of sedoheptulose 7-phosphate in D-glycero-D-manno-heptose 7-phosphate.
  Evidence for the pathway: by sequence model
